Gluconeogenesis in Yersinia pestis bv. Antiqua (strain Antiqua)

Class: Carbohydrate biosynthesis

Member: Fructose-1,6-bisphosphatase class 1, gene fbp (YPA_0070), UniProt Q1CBY3, EC 3.1.3.11
  beta-D-fructose 1,6-bisphosphate + H2O = beta-D-fructose 6-phosphate + phosphate [RHEA:11064]
  Cofactors: Mg(2+)
  Location: Cytoplasm
  Evidence for the pathway: by sequence model
Member: Phosphoenolpyruvate carboxykinase (ATP), gene pckA (YPA_3331), UniProt Q1C2M9, EC 4.1.1.49
  oxaloacetate + ATP = phosphoenolpyruvate + ADP + CO2 [RHEA:18617]
  Cofactors: Mn(2+)
  Location: Cytoplasm
  Evidence for the pathway: by sequence model
Member: Glucose-6-phosphate isomerase, gene pgi (YPA_0026), UniProt Q1CC27, EC 5.3.1.9
  alpha-D-glucose 6-phosphate = beta-D-fructose 6-phosphate [RHEA:11816]
  Location: Cytoplasm
  Function: Catalyzes the reversible isomerization of glucose-6-phosphate to fructose-6-phosphate.
  Evidence for the pathway: by sequence model
Member: Triosephosphate isomerase, gene tpiA (YPA_3456), UniProt Q1C2A4, EC 5.3.1.1
  D-glyceraldehyde 3-phosphate = dihydroxyacetone phosphate [RHEA:18585]
  Location: Cytoplasm
  Function: Involved in the gluconeogenesis. Catalyzes stereospecifically the conversion of dihydroxyacetone phosphate (DHAP) to D-glyceraldehyde-3-phosphate (G3P).
  Evidence for the pathway: by sequence model
